# S-adenosyl 3-(methylsulfanyl)propylamine:N4-aminopropylspermidine 3-aminopropyltransferase [N4-bis(aminopropyl)spermidine synthesizing]
KEGG reaction R11160

## Equation
S-Adenosylmethioninamine + N4-Aminopropylspermidine <=> 5'-Methylthioadenosine + N4-Bis(aminopropyl)spermidine

## Compounds
* 5'-Methylthioadenosine (C00170, C11H15N5O3S)
* S-Adenosylmethioninamine (C01137, C14H23N6O3S)
* N4-Aminopropylspermidine (C21009, C10H26N4)
* N4-Bis(aminopropyl)spermidine (C21010, C13H34N5)

## Substrate-product pairs
* 5'-Methylthioadenosine / S-Adenosylmethioninamine (RC00021)
* N4-Aminopropylspermidine / N4-Bis(aminopropyl)spermidine (RC03377)

## Enzymes
* N4-bis(aminopropyl)spermidine synthase (EC 2.5.1.128)

## Cross-references
* RHEA: 42875
